Organism: Rickettsia typhi (strain ATCC VR-144 / Wilmington)

Sub-pathway: UDP from UMP (UMPK route)
Step 1 of 1: Uridylate kinase, gene pyrH (RT0144), UniProt Q68XL3, EC 2.7.4.22
  UMP + ATP = UDP + ADP [RHEA:24400]
  Regulation: Inhibited by UTP.
  Location: Cytoplasm
  Evidence for the pathway: by sequence model

Sub-pathway: CTP from UDP
Step 2 of 2: CTP synthase, gene pyrG (RT0367), UniProt Q68WZ6, EC 6.3.4.2
  UTP + L-glutamine + ATP + H2O = CTP + L-glutamate + ADP + phosphate + 2 H(+) [RHEA:26426]
  L-glutamine + H2O = L-glutamate + NH4(+) [RHEA:15889]
  UTP + NH4(+) + ATP = CTP + ADP + phosphate + 2 H(+) [RHEA:16597]
  Regulation: Allosterically activated by GTP, when glutamine is the substrate; GTP has no effect on the reaction when ammonia is the substrate. The allosteric effector GTP functions by stabilizing the protein conformation that binds the tetrahedral intermediate(s) formed during glutamine hydrolysis. Inhibited by the product CTP, via allosteric rather than competitive inhibition.
  Evidence for the pathway: by sequence model

Pathway: CTP biosynthesis via de novo pathway (pyrimidine metabolism) in Rickettsia typhi (strain ATCC VR-144 / Wilmington).
